Protein complexes predicted from mass spectrometry experiments, hu.MAP 3.0, confidence level 6 of 6 (1 is the highest)
Organism: Homo sapiens
Each line gives the genes, then the name.

IFNA2, ANKFY1 -> Complex 12281.1
GH2, METAP1, AKAP12 -> Complex 12282.1
PLPP1, PLPP3, TNFRSF10C, SCAMP1, PLPP2, CSF3, SPATA31D3, SLC19A1, PTPRJ, SLC29A2, CD164L2, SLC29A4, SLC41A1, STEAP2, SLC46A1, TMEM175, SLC26A6, TMEM184C -> Complex 12283.1
SBNO1, TTC31, ACRBP, FN3KRP -> Complex 12284.1
WNT4, WNT7B, PASK, PTPN18 -> Complex 12285.1
DGCR6, SDK2, XKR4, TAFA5 -> Complex 12286.1
PPIB, RENBP, P3H1, VPS37D, ADAD2, SMR3A -> Complex 12287.1
MDC1, PHIP, BRWD1 -> Complex 12288.1
DNAJB3P, ZNF286A, DNPEP -> Complex 12289.1
TEX2, SLC6A20, ATP8A1 -> Complex 12290.1
P16619, RGCC, CARS2, TLN2 -> Complex 12291.1
S100A4, POU4F3, CCDC28B, BEX2, HDGFL3 -> Complex 12292.1
RPL22L1, ZGPAT, CKAP2, MYNN -> Complex 12293.1
IFIT1B, MOCOS, WRAP53 -> Complex 12294.1
RFPL2, WDR73, IDO2, ZNF410 -> Complex 12295.1
RARA, RARB, RARG, RXRB, NR1H3, NR1H4 -> Complex 12296.1
CRACR2B, CARD19 -> Complex 12297.1
NPTXR, COL26A1 -> Complex 12298.1
TSTD2, MTBP -> Complex 12299.1
MBL2, PDIA5, MYDGF -> Complex 12300.1
GTPBP6, PTTG1, SRPRA, RPS27, ADAR, EEFSEC, RPL23, RPL38, RPP30, NSUN2, SKIC2, PTPN14, DECR1, UTP14C, MRM1, SKIC3, RPS27L, TRMT10C, CLASP1, REXO5, TRNT1, HSD17B10, WDR6, PNO1, MTPAP, ABCF2 -> Complex 12301.1
TAF1C, TBPL2, TAF1D -> Complex 12302.1
VPS37C, HRAS, ANXA6, HOXB5, RRAS, GAP43, GNAZ, CXCL6, EFR3A, ERICH5, GJB7, GPRIN1, ZDHHC23, SLC25A41, CCNYL1, CCNY, SVIP, C12orf75, UBTD2, PAG1, PROCR, EFR3B -> Complex 12303.1
NPTXR, FHIP2A, FHIP2B, COL26A1 -> Complex 12304.1
CENPM, TBC1D13 -> Complex 12305.1
VCAM1, PTPN4, ZYG11A, ZNF418 -> Complex 12306.1
ICOSLG, TMPRSS3, IL9R, XKR6, RETSAT, CDHR5 -> Complex 12307.1
SPINK4, HTRA1 -> Complex 12308.1
MYH11, OVCA2 -> Complex 12309.1
RFPL4A, FAM90A26, BRD4, BRD2, BRD3, LONRF3, RFPL4B, FAM90A1, MTMR14, NSD3, KDM5B -> Complex 12310.1
PF4, BRAP, MOCS1 -> Complex 12311.1
FAAP100, GRK7, BEX4 -> Complex 12312.1
NICOL1, GADL1, LRRC52, OR10A4 -> Complex 12313.1
ENDOV, SEPHS2 -> Complex 12314.1
TRO, MAP3K14 -> Complex 12315.1
THBS4, THBS3 -> Complex 12316.1
KCNK18, FZD8 -> Complex 12317.1
DDX17, TDRD3 -> Complex 12318.1
PAPOLA, HDDC3 -> Complex 12319.1
CDH17, PCDH18 -> Complex 12320.1
